Pomc: innate immunity interactions
Curated in InnateDB. Organism: Mus musculus.

E2f1 interacts with Pomc (physical association; Pomc dna). chromatin immunoprecipitation assay, pituitary gland tumor cell line, PMID 25942479
Pomc interacts with Stat3 (physical association; Pomc dna). chromatin immunoprecipitation assays, pituitary gland tumor cell line, PMID 18927629